Curated chemical-gene interactions, Comparative Toxicogenomics Database
Organism: Rattus norvegicus

The compound results in decreased activity of protein:
- Cnp (PMID 3030154)

The compound affects the expression of mRNA:
- Htr2a (PMID 18239281)

Interactions in context:
- CALCA protein results in increased abundance of the compound (PMID 12639925)
- Astemizole inhibits the reaction [Corticosterone inhibits the reaction [CRH protein results in increased secretion of the compound]] (PMID 18835572)
- Corticosterone inhibits the reaction [CRH protein results in increased secretion of the compound] (PMID 18835572)
- CRH protein results in increased secretion of the compound (PMID 18835572)
- E 4031 inhibits the reaction [Corticosterone inhibits the reaction [CRH protein results in increased secretion of the compound]] (PMID 18835572)
- Tetraethylammonium promotes the reaction [CRH protein results in increased secretion of the compound] (PMID 18835572)
- Bupropion inhibits the reaction [the compound affects the expression of HTR2A mRNA] (PMID 18239281)

Compound: Adrenocorticotropic Hormone (MeSH D000324)
